EC 4.1.1.115: indoleacetate decarboxylase

Reaction catalysed:
- (indol-3-yl)acetate + H(+) = skatole + CO2
Other names: IAD
Comments:
- This glycyl radical enzyme has been isolate from a number of bacterial species.
- Skatole contributes to the characteristic smell of animal feces.
Class: Lyases (EC 4.-.-.-) > Carbon-carbon lyases (EC 4.1.-.-) > Carboxy-lyases (EC 4.1.1.-)
Rhea reactions: (indol-3-yl)acetate + H(+) = skatole + CO2 (RHEA:59216)
Pathways recorded on its proteins:
- Amino-acid degradation (1)

Swiss-Prot proteins (1 in 1 organisms):
- Tractidigestivibacter scatoligenes (Olsenella scatoligenes): AUL39_03420 (A0A100YXA1)
